Curated chemical-gene interactions, Comparative Toxicogenomics Database
Organism: Gobiocypris rarus

The compound results in increased expression of mRNA:
- DRE-MIR-736, MIR125C, MIR133B, MIR133C, MIR1388, MIR1788, MIR187, MIR200C, MIR202, MIR222B, MIR458, MIR459, MIR499A (PMID 30176492)

The compound results in decreased expression of mRNA:
- DRE-MIR-153A, DRE-MIR-216A, DRE-MIR-216B, MIR153C, MIR203A, MIR203B, MIR205, MIR212, MIR217-1, MIR725, MIR734, MIR738 (PMID 30176492)

The compound results in increased expression of mRNA alternative form:
- DRE-MIR-143-1 (PMID 30176492)

The compound results in decreased activity of protein:
- FASN (PMID 30176492)

The compound results in increased activity of protein:
- GCK (PMID 30176492)

Effects on cell and tissue processes:
- the compound results in increased apoptotic chromosome condensation, in Liver (PMID 30176492)
- [the compound results in increased negative regulation of transferase activity] which results in decreased carnitine O-palmitoyltransferase activity, in Mitochondria, Liver, Mitochondrial Membranes (PMID 30176492)
- the compound results in increased lipid droplet formation, in Liver (PMID 30176492)
- the compound results in increased negative regulation of transferase activity, in Mitochondria, Liver, Mitochondrial Membranes (PMID 30176492)

Compound: tris(2-butoxyethyl) phosphate (MeSH C013320)
